Target: TRIM61
Organism: Homo sapiens
Identifier: Q5EBN2
Protein name: Putative tripartite motif-containing protein 61

Regulation collected from pathway and interaction resources:
1. BIRC6+RPS27A complex activates TRIM61 [SIGNOR; PMID 34199813]
2. BIRC6+UBA52 complex activates TRIM61 [SIGNOR; PMID 34199813]
3. BIRC6+UBB complex activates TRIM61 [SIGNOR; PMID 34199813]
4. BIRC6+UBC complex activates TRIM61 [SIGNOR; PMID 34199813]
5. RPS27A+UBE2A complex activates TRIM61 [SIGNOR; PMID 34199813]
6. RPS27A+UBE2B complex activates TRIM61 [SIGNOR; PMID 34199813]
7. RPS27A+UBE2C complex activates TRIM61 [SIGNOR; PMID 34199813]
8. RPS27A+UBE2D1 complex activates TRIM61 [SIGNOR; PMID 34199813]
9. RPS27A+UBE2D2 complex activates TRIM61 [SIGNOR; PMID 34199813]
10. RPS27A+UBE2D3 complex activates TRIM61 [SIGNOR; PMID 34199813]
11. RPS27A+UBE2D4 complex activates TRIM61 [SIGNOR; PMID 34199813]
12. RPS27A+UBE2E1 complex activates TRIM61 [SIGNOR; PMID 34199813]
13. RPS27A+UBE2E2 complex activates TRIM61 [SIGNOR; PMID 34199813]
14. RPS27A+UBE2E3 complex activates TRIM61 [SIGNOR; PMID 34199813]
15. RPS27A+UBE2G1 complex activates TRIM61 [SIGNOR; PMID 34199813]
16. RPS27A+UBE2G2 complex activates TRIM61 [SIGNOR; PMID 34199813]
17. RPS27A+UBE2H complex activates TRIM61 [SIGNOR; PMID 34199813]
18. RPS27A+UBE2I complex activates TRIM61 [SIGNOR; PMID 34199813]
19. RPS27A+UBE2J1 complex activates TRIM61 [SIGNOR; PMID 34199813]
20. RPS27A+UBE2J2 complex activates TRIM61 [SIGNOR; PMID 34199813]
21. RPS27A+UBE2K complex activates TRIM61 [SIGNOR; PMID 34199813]
22. RPS27A+UBE2L3 complex activates TRIM61 [SIGNOR; PMID 34199813]
23. RPS27A+UBE2L5 complex activates TRIM61 [SIGNOR; PMID 34199813]
24. RPS27A+UBE2L6 complex activates TRIM61 [SIGNOR; PMID 34199813]
25. RPS27A+UBE2M complex activates TRIM61 [SIGNOR; PMID 34199813]
26. RPS27A+UBE2N complex activates TRIM61 [SIGNOR; PMID 34199813]
27. RPS27A+UBE2NL complex activates TRIM61 [SIGNOR; PMID 34199813]
28. RPS27A+UBE2Q1 complex activates TRIM61 [SIGNOR; PMID 34199813]
29. RPS27A+UBE2Q2 complex activates TRIM61 [SIGNOR; PMID 34199813]
30. RPS27A+UBE2R2 complex activates TRIM61 [SIGNOR; PMID 34199813]
31. RPS27A+UBE2S complex activates TRIM61 [SIGNOR; PMID 34199813]
32. RPS27A+UBE2T complex activates TRIM61 [SIGNOR; PMID 34199813]
33. RPS27A+UBE2U complex activates TRIM61 [SIGNOR; PMID 34199813]
34. RPS27A+UBE2V1 complex activates TRIM61 [SIGNOR; PMID 34199813]
35. RPS27A+UBE2V2 complex activates TRIM61 [SIGNOR; PMID 34199813]
36. RPS27A+UBE2W complex activates TRIM61 [SIGNOR; PMID 34199813]
37. RPS27A+UBE2Z complex activates TRIM61 [SIGNOR; PMID 34199813]
38. UBA52+UBE2A complex activates TRIM61 [SIGNOR; PMID 34199813]
39. UBA52+UBE2B complex activates TRIM61 [SIGNOR; PMID 34199813]
40. UBA52+UBE2C complex activates TRIM61 [SIGNOR; PMID 34199813]
41. UBA52+UBE2D1 complex activates TRIM61 [SIGNOR; PMID 34199813]
42. UBA52+UBE2D2 complex activates TRIM61 [SIGNOR; PMID 34199813]
43. UBA52+UBE2D3 complex activates TRIM61 [SIGNOR; PMID 34199813]
44. UBA52+UBE2D4 complex activates TRIM61 [SIGNOR; PMID 34199813]
45. UBA52+UBE2E1 complex activates TRIM61 [SIGNOR; PMID 34199813]
46. UBA52+UBE2E2 complex activates TRIM61 [SIGNOR; PMID 34199813]
47. UBA52+UBE2E3 complex activates TRIM61 [SIGNOR; PMID 34199813]
48. UBA52+UBE2G1 complex activates TRIM61 [SIGNOR; PMID 34199813]
49. UBA52+UBE2G2 complex activates TRIM61 [SIGNOR; PMID 34199813]
50. UBA52+UBE2H complex activates TRIM61 [SIGNOR; PMID 34199813]
51. UBA52+UBE2I complex activates TRIM61 [SIGNOR; PMID 34199813]
52. UBA52+UBE2J1 complex activates TRIM61 [SIGNOR; PMID 34199813]
53. UBA52+UBE2J2 complex activates TRIM61 [SIGNOR; PMID 34199813]
54. UBA52+UBE2K complex activates TRIM61 [SIGNOR; PMID 34199813]
55. UBA52+UBE2L3 complex activates TRIM61 [SIGNOR; PMID 34199813]
56. UBA52+UBE2L5 complex activates TRIM61 [SIGNOR; PMID 34199813]
57. UBA52+UBE2L6 complex activates TRIM61 [SIGNOR; PMID 34199813]
58. UBA52+UBE2M complex activates TRIM61 [SIGNOR; PMID 34199813]
59. UBA52+UBE2N complex activates TRIM61 [SIGNOR; PMID 34199813]
60. UBA52+UBE2NL complex activates TRIM61 [SIGNOR; PMID 34199813]
61. UBA52+UBE2Q1 complex activates TRIM61 [SIGNOR; PMID 34199813]
62. UBA52+UBE2Q2 complex activates TRIM61 [SIGNOR; PMID 34199813]
63. UBA52+UBE2R2 complex activates TRIM61 [SIGNOR; PMID 34199813]
64. UBA52+UBE2S complex activates TRIM61 [SIGNOR; PMID 34199813]
65. UBA52+UBE2T complex activates TRIM61 [SIGNOR; PMID 34199813]
66. UBA52+UBE2U complex activates TRIM61 [SIGNOR; PMID 34199813]
67. UBA52+UBE2V1 complex activates TRIM61 [SIGNOR; PMID 34199813]
68. UBA52+UBE2V2 complex activates TRIM61 [SIGNOR; PMID 34199813]
69. UBA52+UBE2W complex activates TRIM61 [SIGNOR; PMID 34199813]
70. UBA52+UBE2Z complex activates TRIM61 [SIGNOR; PMID 34199813]
71. UBB+UBE2A complex activates TRIM61 [SIGNOR; PMID 34199813]
72. UBB+UBE2B complex activates TRIM61 [SIGNOR; PMID 34199813]
73. UBB+UBE2C complex activates TRIM61 [SIGNOR; PMID 34199813]
74. UBB+UBE2D1 complex activates TRIM61 [SIGNOR; PMID 34199813]
75. UBB+UBE2D2 complex activates TRIM61 [SIGNOR; PMID 34199813]
76. UBB+UBE2D3 complex activates TRIM61 [SIGNOR; PMID 34199813]
77. UBB+UBE2D4 complex activates TRIM61 [SIGNOR; PMID 34199813]
78. UBB+UBE2E1 complex activates TRIM61 [SIGNOR; PMID 34199813]
79. UBB+UBE2E2 complex activates TRIM61 [SIGNOR; PMID 34199813]
80. UBB+UBE2E3 complex activates TRIM61 [SIGNOR; PMID 34199813]
81. UBB+UBE2G1 complex activates TRIM61 [SIGNOR; PMID 34199813]
82. UBB+UBE2G2 complex activates TRIM61 [SIGNOR; PMID 34199813]
83. UBB+UBE2H complex activates TRIM61 [SIGNOR; PMID 34199813]
84. UBB+UBE2I complex activates TRIM61 [SIGNOR; PMID 34199813]
85. UBB+UBE2J1 complex activates TRIM61 [SIGNOR; PMID 34199813]
86. UBB+UBE2J2 complex activates TRIM61 [SIGNOR; PMID 34199813]
87. UBB+UBE2K complex activates TRIM61 [SIGNOR; PMID 34199813]
88. UBB+UBE2L3 complex activates TRIM61 [SIGNOR; PMID 34199813]
89. UBB+UBE2L5 complex activates TRIM61 [SIGNOR; PMID 34199813]
90. UBB+UBE2L6 complex activates TRIM61 [SIGNOR; PMID 34199813]
91. UBB+UBE2M complex activates TRIM61 [SIGNOR; PMID 34199813]
92. UBB+UBE2N complex activates TRIM61 [SIGNOR; PMID 34199813]
93. UBB+UBE2NL complex activates TRIM61 [SIGNOR; PMID 34199813]
94. UBB+UBE2Q1 complex activates TRIM61 [SIGNOR; PMID 34199813]
95. UBB+UBE2Q2 complex activates TRIM61 [SIGNOR; PMID 34199813]
96. UBB+UBE2R2 complex activates TRIM61 [SIGNOR; PMID 34199813]
97. UBB+UBE2S complex activates TRIM61 [SIGNOR; PMID 34199813]
98. UBB+UBE2T complex activates TRIM61 [SIGNOR; PMID 34199813]
99. UBB+UBE2U complex activates TRIM61 [SIGNOR; PMID 34199813]
100. UBB+UBE2V1 complex activates TRIM61 [SIGNOR; PMID 34199813]
101. UBB+UBE2V2 complex activates TRIM61 [SIGNOR; PMID 34199813]
102. UBB+UBE2W complex activates TRIM61 [SIGNOR; PMID 34199813]
103. UBB+UBE2Z complex activates TRIM61 [SIGNOR; PMID 34199813]
104. UBC+UBE2A complex activates TRIM61 [SIGNOR; PMID 34199813]
105. UBC+UBE2B complex activates TRIM61 [SIGNOR; PMID 34199813]
106. UBC+UBE2C complex activates TRIM61 [SIGNOR; PMID 34199813]
107. UBC+UBE2D1 complex activates TRIM61 [SIGNOR; PMID 34199813]
108. UBC+UBE2D2 complex activates TRIM61 [SIGNOR; PMID 34199813]
109. UBC+UBE2D3 complex activates TRIM61 [SIGNOR; PMID 34199813]
110. UBC+UBE2D4 complex activates TRIM61 [SIGNOR; PMID 34199813]
111. UBC+UBE2E1 complex activates TRIM61 [SIGNOR; PMID 34199813]
112. UBC+UBE2E2 complex activates TRIM61 [SIGNOR; PMID 34199813]
113. UBC+UBE2E3 complex activates TRIM61 [SIGNOR; PMID 34199813]
114. UBC+UBE2G1 complex activates TRIM61 [SIGNOR; PMID 34199813]
115. UBC+UBE2G2 complex activates TRIM61 [SIGNOR; PMID 34199813]
116. UBC+UBE2H complex activates TRIM61 [SIGNOR; PMID 34199813]
117. UBC+UBE2I complex activates TRIM61 [SIGNOR; PMID 34199813]
118. UBC+UBE2J1 complex activates TRIM61 [SIGNOR; PMID 34199813]
119. UBC+UBE2J2 complex activates TRIM61 [SIGNOR; PMID 34199813]
120. UBC+UBE2K complex activates TRIM61 [SIGNOR; PMID 34199813]
121. UBC+UBE2L3 complex activates TRIM61 [SIGNOR; PMID 34199813]
122. UBC+UBE2L5 complex activates TRIM61 [SIGNOR; PMID 34199813]
123. UBC+UBE2L6 complex activates TRIM61 [SIGNOR; PMID 34199813]
124. UBC+UBE2M complex activates TRIM61 [SIGNOR; PMID 34199813]
125. UBC+UBE2N complex activates TRIM61 [SIGNOR; PMID 34199813]
126. UBC+UBE2NL complex activates TRIM61 [SIGNOR; PMID 34199813]
127. UBC+UBE2Q1 complex activates TRIM61 [SIGNOR; PMID 34199813]
128. UBC+UBE2Q2 complex activates TRIM61 [SIGNOR; PMID 34199813]
129. UBC+UBE2R2 complex activates TRIM61 [SIGNOR; PMID 34199813]
130. UBC+UBE2S complex activates TRIM61 [SIGNOR; PMID 34199813]
131. UBC+UBE2T complex activates TRIM61 [SIGNOR; PMID 34199813]
132. UBC+UBE2U complex activates TRIM61 [SIGNOR; PMID 34199813]
133. UBC+UBE2V1 complex activates TRIM61 [SIGNOR; PMID 34199813]
134. UBC+UBE2V2 complex activates TRIM61 [SIGNOR; PMID 34199813]
135. UBC+UBE2W complex activates TRIM61 [SIGNOR; PMID 34199813]
136. UBC+UBE2Z complex activates TRIM61 [SIGNOR; PMID 34199813]
137. AR (Androgen receptor) regulates transcription of TRIM61 [HTRIdb; PMID 20610535]

Intercellular roles and location: intracellular